Reaction: sym-Homospermidine + Oxygen + H+ <=> N-(4-Aminobutylpyrrolinium) ion + Hydrogen peroxide + Ammonia
KEGG reaction R13138

Equation:
sym-Homospermidine + Oxygen + H+ <=> N-(4-Aminobutylpyrrolinium) ion + Hydrogen peroxide + Ammonia

Compounds:
* Oxygen (C00007, O2)
* Ammonia (C00014, NH3)
* Hydrogen peroxide (C00027, H2O2)
* H+ (C00080, H)
* sym-Homospermidine (C06366, C8H21N3)
* N-(4-Aminobutylpyrrolinium) ion (C22646)

Enzymes:
* homospermidine oxidase (EC 1.4.3.27)

Comment:
* the first step of three-step reaction (see R13141, R13138+R13139+R13140)

Cross-references:
* RHEA: 77926
